Pathway: polypeptide chain elongation
Organism: Acetivibrio thermocellus (strain ATCC 27405 / DSM 1237 / JCM 9322 / NBRC 103400 / NCIMB 10682 / NRRL B-4536 / VPI 7372) (Clostridium thermocellum)

Class: Protein biosynthesis

Member: Elongation factor P, gene efp (Cthe_0847), UniProt A3DDQ3
  Location: Cytoplasm
  Function: Involved in peptide bond synthesis. Stimulates efficient translation and peptide-bond synthesis on native or reconstituted 70S ribosomes in vitro. Probably functions indirectly by altering the affinity of the ribosome for aminoacyl-tRNA, thus increasing their reactivity as acceptors for peptidyl transferase.
  Evidence for the pathway: by sequence model
